GNRHR2 (gonadotropin-releasing hormone (type 2) receptor 2)
Signalling relations curated in SPIKE. Organism: Homo sapiens.

Member of: Rhodopsin-beta (family)